Caption: DAHPS:3-deoxy-7-phosphoheptulonate synthase[EC:2.5.1.54], DHQS: 3-dehydroquinate synthase[EC:4.2.3.4],DHQS/SDH: 3-dehydroquinate dehydratase / shikimate dehydrogenase[EC:4.2.1.10 1.1.1.25], SMK: shikimate kinase[EC:2.7.1.71], EPSP Synthase: 3-phosphoshikimate 1-carboxyvinyltransferase/enolpyruvylshikimate phosphate synthase [EC:2.5.1.19], chorismate synthase [EC:4.2.3.5] menF: isochorismate synthase [EC:5.4.4.2], menF/menD/menH/menC or PHYLLO: isochorismate synthase / 2-succinyl-5-enolpyruvyl-6-hydroxy-3-cyclohexene-1-carboxylate synthase / 2-succinyl-6-hydroxy-2,4-cyclohexadiene-1-carboxylate synthase / O-succinylbenzoate synthase[EC:5.4.4.2 2.2.1.9 4.2.99.20 4.2.1.113], menE: Succinylbenzoic acid-CoA ligase/acyl-activating enzyme 14 [EC:6.2.1.26], menB: naphthoate synthase[EC:4.1.3.36], DXPS: 1-deoxy-D-xylulose-5-phosphate synthase[EC:2.2.1.7], DXR: 1-deoxy-D-xylulose-5-phosphate[EC:1.1.1.267], ISPD: 2-C-methyl-D-erythritol 4-phosphate cytidylyltransferase [EC:2.7.7.60], CDPMEK:4-diphosphocytidyl-2-C-methyl-D-erythritol kinase[EC:2.7.1.148], ISPF: 2-C-methyl-D-erythritol 2,4-cyclodiphosphate synthase[EC:4.6.1.12], HDS: (E)-4-hydroxy-3-methylbut-2-enyl-diphosphate synthase[EC:1.17.7.1], HDR: 4-hydroxy-3-methylbut-2-enyl diphosphate reductase[EC:1.17.1.2], ACCP Transferase: acetyl-CoA C-acetyltransferase [EC:2.3.1.9], HMGS:hydroxymethylglutaryl-CoA synthase [EC:2.3.3.10], HMGR: hydroxymethylglutaryl-CoA reductase (NADPH) [EC:1.1.1.34], MK: mevalonate kinase[EC:2.7.1.36], PMK: phosphomevalonate kinase [EC:2.7.4.2], MPD: diphosphomevalonate decarboxylase[EC:4.1.1.33], IPPS: isopentenyl-diphosphate delta-isomerase[EC:5.3.3.2], PKS: Polyketide Synthase, PKC:Polyketide Cyclase, UGT:UDP-Glucosyl Transferase; Y_ID:Young leaf CDS ID number for enzyme, M_ID:Mature leaf CDS ID number for enzyme, Y_FPKM: Young leaf CDS FPKM value, M_FPKM: Mature leaf CDS FPKM value, Log Fold Change: Log of change in folds of expression of CDS in young compared to matured leaf transcripts.
Paper: Next Generation Sequencing and Transcriptome Analysis Predicts Biosynthetic Pathway of Sennosides from Senna (Cassia angustifolia Vahl.), a Non-Model Plant with Potent Laxative Properties. Nagaraja Reddy Rama Reddy, et al. PLoS One. 2015;10(6):e0129422. PMC4476680, F7
Pathway figure: Next Generation Sequencing and Transcriptome Analysis Predicts Biosynthetic Pathway of Sennosides from Senna (Cassia angustifolia Vahl.), a Non-Model Plant with Potent Laxative Properties
